plata_orig_xml (BioModels MODEL2408040005): Cofactors ShikimateBiosynthesis, Cofactors FolateBiosynthesis
Organism: an unnamed organism
1 reaction and 1 gene.

1. 4-aminobenzoate synthase (ADCL), EC 4.1.3.38
   4 amino 4 deoxychorismate => 4_Aminobenzoate + H + Pyruvate  (cytoplasm)
   Genes: PF14_0557